Pathway: thiamine diphosphate biosynthesis
Organism: Caldicellulosiruptor saccharolyticus (strain ATCC 43494 / DSM 8903 / Tp8T 6331)

Class: Cofactor biosynthesis

Sub-pathway: thiamine phosphate from 4-amino-2-methyl-5-diphosphomethylpyrimidine and 4-methyl-5-(2-phosphoethyl)-thiazole
Step 1 of 1: Thiamine-phosphate synthase, gene thiE (Csac_0254), UniProt A4XG66, EC 2.5.1.3
  2-[(2R,5Z)-2-carboxy-4-methylthiazol-5(2H)-ylidene]ethyl phosphate + 4-amino-2-methyl-5-(diphosphooxymethyl)pyrimidine + 2 H(+) = thiamine phosphate + CO2 + diphosphate [RHEA:47844]
  2-(2-carboxy-4-methylthiazol-5-yl)ethyl phosphate + 4-amino-2-methyl-5-(diphosphooxymethyl)pyrimidine + 2 H(+) = thiamine phosphate + CO2 + diphosphate [RHEA:47848]
  4-methyl-5-(2-phosphooxyethyl)-thiazole + 4-amino-2-methyl-5-(diphosphooxymethyl)pyrimidine + H(+) = thiamine phosphate + diphosphate [RHEA:22328]
  Cofactors: Mg(2+)
  Evidence for the pathway: by sequence model
